Relations of Homo sapiens CDK5R1 in PhosphoSitePlus, through Pathway Commons

CDK5R1 has its phosphorylation controlled by CDK5 [PMID 17121855, 18326489, 20033852, 20976519, 22467861, 26469698 and 1 more]; SIK2 [PMID 24561619, 26631721].